One subsystem of Escherichia_coli_MG1655_HMOs (BioModels MODEL2405300001), a genome-scale metabolic model of Escherichia coli: 2 reactions and 3 genes.
The model assigns no subsystems; reactions are grouped by the KEGG pathway of their KEGG reaction, so a group may be only a fragment of its pathway.

1. 3-hydroxyacyl-CoA dehydratase (3-hydroxybutanoyl-CoA), EC 4.2.1.150, 4.2.1.17, 4.2.1.55
   (S)-3-Hydroxybutanoyl-CoA <-> Crotonoyl-CoA + H2O  (cytosol)
   Genes: NP_416843.1 or NP_418288.1
   Rhea 26558, 26559; KEGG R03026; MetaNetX MNXR97883

2. Vanillateoxygen oxidoreductase  demethylating, EC 1.14.13.82
   H+ + NADH + O2 + Vanillate -> 3,4-Dihydroxybenzoate + Formaldehyde + H2O + NAD+  (cytosol)
   Genes: NP_416317.1
   Rhea 13021, 13022; KEGG R05274; MetaNetX MNXR105212

Subsystem: Aminobenzoate degradation